SynGO synapse annotation of Nrp1
GO-CAM causal activity model. Organism: Mus musculus.
Rationale: Fig. 3, soluble NRP1 (sNRP-1) including the extracellular domain but lacking the cytoplasmic domains is able to block Sema3A ability to induce PSD-95 clusters formation. Literal: "Sema3A concentration dependently increased the density of the PSD-95 immunoreactive clusters per dendrite (Fig. 3A,B). Sema3A also increased the cluster size of PSD-95 (Fig. 3C). To confirm that the clustering of the postsynaptic marker proteins was associated with spine maturation in culture, we compared images of rhodamine-phalloidin staining and PSD-95 clusters. There was an extensive colocalization of PSD-95 clusters with spine-like protrusions after Sema3A treatment (Fig. 3Ad). To confirm a specific effect of Sema3A, we used the construct of sNRP-1. When sNRP-1 was added at the same time as Sema3A in the culture, the sNRP-1 blocked the promoting effect of Sema3A on PSD-95 cluster formation (Fig. 3C)." 6/11/2017 Pim - Authors note in the introduction: 'NRPs are known binders of semaphorins. NRP-1 is necessary for Sema3A-mediated repulsive guidance events (Raper, 2000; Pasterkamp and Kolodkin, 2003; Fujisawa, 2004)". Experimental description: Mouse cortical cultures are used for the staining. Literal From M&M: "Primary cortical culture. Cortical neurons derived from embryonic day 16.5 (E16.5) brains of ICR mice were plated on four-well dishes (Nalgen, Rochester, NY) coated with poly-L-lysine (Sigma) at a density of 4-7x10000 cells per well and grown in Neurobasal medium supplemented with B27 and L-glutamine." 6/11/2017 Pim - Overexpressed NRP1 is of **mouse** species (traced back to PMID:10380079 ): "To generate sNP-1 lacking the transmembrane and intracellularregions, an EcoRI-Bst98I fragment of mouse neuropilin-1cDNA (corresponding to bases 176-2898 of the cDNA)(Kawakami et al., 1996)"

Annotated activities:
1. activity of Nrp1 [cell-based assay, confocal microscopy, over expression analysis: PMID 16540575]
   part of: postsynapse organization (occurs in glutamatergic synapse (part of cerebral cortex)) [PMID 16540575]

Gene products: Nrp1